PPAN: innate immunity interactions
Curated in InnateDB. Organism: Homo sapiens.

APP physically associates with PPAN (physical association). protein array, PMID 21832049
RNF2 (RING1B) physically associates with PPAN (physical association). coimmunoprecipitation, epithelial cell, prostate gland, PMID 24457600